A pathway in Homo sapiens.

How the pathway is wired (the order is not curated; it follows the arrows of the diagram):
1. KE227: Activation, PPARα is linked to [PPAR-alpha pathway]
2. KE227: Activation, PPARα -> KE1170: Increase, Phenotypic enzyme activity
3. KE227: Activation, PPARα -> KE716: Increase, cell proliferation (hepatocytes)
4. KE227: Activation, PPARα -> KE719: Increase, hepatocellular adenomas and carcinomas
5. KE1170: Increase, Phenotypic enzyme activity -> KE716: Increase, cell proliferation (hepatocytes)
6. KE716: Increase, cell proliferation (hepatocytes) is linked to [Cell cycle]
7. KE716: Increase, cell proliferation (hepatocytes) is linked to [Hepatocyte growth factor receptor signaling]
8. KE716: Increase, cell proliferation (hepatocytes) is linked to [Hallmark of cancer: sustaining proliferative signaling]
9. KE716: Increase, cell proliferation (hepatocytes) -> KE1171: Increase, Clonal Expansion of Altered Hepatic Foci
10. KE716: Increase, cell proliferation (hepatocytes) -> KE719: Increase, hepatocellular adenomas and carcinomas
11. KE1171: Increase, Clonal Expansion of Altered Hepatic Foci is linked to [Hallmark of cancer: sustaining proliferative signaling]
12. KE1171: Increase, Clonal Expansion of Altered Hepatic Foci -> KE719: Increase, hepatocellular adenomas and carcinomas
13. KE719: Increase, hepatocellular adenomas and carcinomas is linked to [Hepatitis C and hepatocellular carcinoma]
14. KE719: Increase, hepatocellular adenomas and carcinomas is linked to [ncRNAs in Wnt signaling in hepatocellular carcinoma]

This is the pathway: PPARα activation leading to hepatocellular adenomas and carcinomas
Organism: Homo sapiens. WikiPathways WP5655.
Classified as: liver disease pathway; hepatocyte; mitogenic signaling cell

Molecular Adverse Outcome Pathway for AOP 37, "PPARα activation leading to hepatocellular adenomas and carcinomas in rodents". Key Event nodes and the relationships between them are from AOP-Wiki RDF 97191db (2026-08-01); the green pathway nodes are the molecular pathways mapped to each Key Event and approved in the molAOP Builder (snapshot 2026-08-13). The source AOP was developed in a non-human species; the mapped molecular pathways are human.

Linked pathways: Hallmark of cancer: sustaining proliferative signaling; Hepatitis C and hepatocellular carcinoma; ncRNAs in Wnt signaling in hepatocellular carcinoma; Cell cycle; Hepatocyte growth factor receptor signaling; PPAR-alpha pathway
Notes on components:
- [Hallmark of cancer: sustaining proliferative signaling]: molAOP Builder mapping: medium confidence, undefined connection; assessment relationship=unclear, basis=likely, specificity=includes, coverage=minor; approved 2026-07-29T16:50:07.143350
- [Hallmark of cancer: sustaining proliferative signaling]: molAOP Builder mapping: medium confidence, causative connection; assessment relationship=causative, basis=possible, specificity=includes, coverage=keysteps; approved 2026-07-29T16:49:23.193975
- [Hepatitis C and hepatocellular carcinoma]: molAOP Builder mapping: medium confidence, undefined connection; assessment relationship=unclear, basis=likely, specificity=includes, coverage=minor; approved 2026-07-29T16:49:20.104869
- [ncRNAs in Wnt signaling in hepatocellular carcinoma]: molAOP Builder mapping: medium confidence, causative connection; assessment relationship=causative, basis=likely, specificity=includes, coverage=minor; approved 2026-07-29T16:49:16.832404
- [Cell cycle]: molAOP Builder mapping: medium confidence, causative connection; assessment relationship=causative, basis=possible, specificity=includes, coverage=keysteps; approved 2026-07-29T16:49:28.773707
- [Hepatocyte growth factor receptor signaling]: molAOP Builder mapping: medium confidence, causative connection; assessment relationship=causative, basis=likely, specificity=includes, coverage=minor; approved 2026-07-29T16:49:26.448273
- [PPAR-alpha pathway]: molAOP Builder mapping: high confidence, other connection; assessment relationship=None, basis=None, specificity=None, coverage=None; approved 2026-02-23T10:06:21.147901
References:
- Martens M et al. (2022) Providing Adverse Outcome Pathways from the AOP-Wiki in a Semantic Web Format to Increase Usability and Accessibility of the Content Appl In Vitro Toxicol. PMID 35388368
- Martens M et al. (2018) Introducing WikiPathways as a Data-Source to Support Adverse Outcome Pathways for Regulatory Risk Assessment of Chemicals and Nanomaterials Front Genet. PMID 30622555